Target: NDC1
Organism: Homo sapiens
Identifier: Q9BTX1
Protein name: Nucleoporin NDC1

Regulation collected from pathway and interaction resources:
1. MYC (Myc proto-oncogene protein) activates NDC1 [SPIKE; PMID 17093053]
2. AR (Androgen receptor) regulates transcription of NDC1 [HTRIdb; PMID 20610535]
3. Transcription factors without a cited paper, each regulates transcription of NDC1: E2F1 [ARACNe-GTEx, PAZAR, RegNetwork, TRED, DoRothEA confidence A]
4. Binding partners, no direction known: NUP93 [HINT, HPRD; PMID 35679397, 16600873]

Intercellular roles and location: intracellular, transmembrane